Organism: Pseudomonas aeruginosa PAO1
Location: Cytoplasmic Membrane
General function: transport

Reactions:
4-aminobutanoate[periplasm] + H+[periplasm] => 4-aminobutanoate[cytosol] + H+[cytosol]

Gene Ontology:
Component: membrane
Process: transport

Protein: Resistance-Nodulation-Cell Division (RND) divalent metal cation efflux membrane fusion protein CzcB precursor RND divalent metal cation efflux membrane fusion protein CzcB precursor (czcB, PA2521)